Dexrazoxane
Rattus norvegicus, Comparative Toxicogenomics Database, MeSH D064730

Dexrazoxane analog results in decreased expression of protein:
- Top2b (PMID 28941780)

Dexrazoxane results in decreased expression of protein:
- Top2b (PMID 28941780)

Dexrazoxane results in increased degradation of protein:
- Top2b (PMID 38290791)

Interactions in context:
- Dexrazoxane inhibits the reaction [Daunorubicin results in increased expression of CDKN1A mRNA] (PMID 38290791)
- Dexrazoxane inhibits the reaction [Daunorubicin results in increased phosphorylation of TP53 protein] (PMID 38290791)

Effects on cell and tissue processes:
- Dexrazoxane analog affects the reaction [Daunorubicin results in increased cell death], in Heart Ventricles, Myocytes, Cardiac, Cells, Cultured (PMID 28941780)
- Dexrazoxane inhibits the reaction [Daunorubicin results in increased cell death], in Heart Ventricles, Myocytes, Cardiac (PMID 28941780)
- Dexrazoxane inhibits the reaction [Daunorubicin results in increased cell death], in Myocytes, Cardiac (PMID 38290791)
